# Rims1 (regulating synaptic membrane exocytosis 1)

Organism: Rattus norvegicus
Source: PhosphoSitePlus regulatory sites

Modified sites with a known effect (6):
- S241 phosphorylation: RLQERSRsQTPLSTA | function: molecular association, regulation | protein binding: 14-3-3 beta (induced); 14-3-3 gamma (induced); 14-3-3 eta (induced) | PMID 12871946
- S287 phosphorylation: KQASRSRsEPPRERK | function: molecular association, regulation | protein binding: 14-3-3 beta (induced); 14-3-3 gamma (induced); 14-3-3 eta (induced) | PMID 12871946
- S346 phosphorylation: RRLEKGRsQDYSDRP | process: neural plasticity | PMID 35443170
- S413 phosphorylation: ARHERRHsDVALPHT | function: activity, induced | note: Phosphorylation of RIM1alpha S413 is required for presynaptic LTP (long-term potentiation). | PMID 14532002
- S991 phosphorylation: PNVPLQRsLDEIHPT | process: neural plasticity | PMID 35443170
- S1045 phosphorylation: PRAKRGRsAESLHMT | process: neural plasticity | PMID 35443170

Protein type: Adaptor/scaffold; Vesicle
UniProt: Q9JIR4
